Target: NUDT4B
Organism: Homo sapiens
Identifier: A0A024RBG1
Protein name: Diphosphoinositol polyphosphate phosphohydrolase NUDT4B

Regulation collected from pathway and interaction resources:
1. Signalling regulators without a cited paper, each activates NUDT4B: DYRK2, FGFR2, NPR2, YES1 [Wang]

Intercellular roles and location: intracellular